CST5 (Homo sapiens): relations recorded in Comparative Toxicogenomics Database
Gene-to-gene relations here were derived automatically, often by joining two papers through a shared chemical. They need not mean that one gene acts on the other.

CST5 has its expression controlled by ESR2; INS [PMID 28628672].
CST5 has its state changed by ESR2 [PMID 20404318].
CST5 is affected by 17beta-estradiol [PMID 14699072, 20404318]; 3-isobutyl-1-methyl-7H-xanthine [PMID 28628672]; CGP 52608 [PMID 28238834]; N-benzyloxycarbonyl-L-leucyl-L-leucyl-L-leucinal [PMID 31806706]; benzo[a]pyrene [PMID 27901495]; bis(2-ethylhexyl) phthalate [PMID 31163220]; bisphenol A [PMID 28628672, 31601247]; bisphenol F [PMID 28628672]; carmustine [PMID 15980968]; dexamethasone [PMID 28628672]; fulvestrant [PMID 31601247]; indometacin [PMID 28628672]; valproic acid [PMID 29154799].
CST5 is in a complex with NCOA2; RORA.